DRD5
Organism: Homo sapiens
Protein name: Dopamine receptor D5

Ligands in cell-cell communication lists:
DDC (Aromatic-L-amino-acid decarboxylase): listed by OmniPath ligrecextra, Pavlicev 2017
DDC+SLC18A1: listed by CellChatDB v2, OmniPath ligrecextra; Dopamine signalling; non-protein signaling; PMID 33750903, 35679960, 15521361
DDC+SLC18A2: listed by CellChatDB v2, OmniPath ligrecextra; Dopamine signalling; non-protein signaling; PMID 33750903, 35679960, 15521361
DDC+SLC6A3: listed by CellChatDB v2, OmniPath ligrecextra; Dopamine signalling; non-protein signaling; PMID 33750903, 35679960, 15521361
Dopamine: listed by MEBOCOST, MetaLinksDB; metabolite receptor; metabolite activation; metabolite binding; score 993; PMID 10578238, 12047334
Serotonin: listed by MEBOCOST, MetaLinksDB; metabolite receptor; metabolite activation; metabolite binding; score 939
(-)-Morphine: listed by MetaLinksDB; metabolite binding; score 459
2-Arachidonyl Glycerol ether: listed by MetaLinksDB; metabolite binding; score 205
5-HT-DOPA (made or released through DDC): listed by CellChatDB v2; SerotoninDopamin signalling; non-protein signaling
ADCYAP1 (Pituitary adenylate cyclase-activating polypeptide): listed by NicheNet v1; predicted
ADM (Pro-adrenomedullin): listed by NicheNet v1; predicted
ADM2 (Protein ADM2): listed by NicheNet v1; predicted
AVP (Vasopressin-neurophysin 2-copeptin): listed by NicheNet v1; predicted
Acetaldehyde: listed by MetaLinksDB; metabolite binding; score 322
Adenosine: listed by MetaLinksDB; metabolite binding; score 921
Alfentanil: listed by MetaLinksDB; metabolite binding; score 273
Amitriptyline: listed by MetaLinksDB; metabolite binding; score 597
Amoxapine: listed by MetaLinksDB; metabolite binding; score 411; metabolite inhibition
Amphetamine: listed by MetaLinksDB; metabolite binding; score 535
Anandamide: listed by MetaLinksDB; metabolite binding; score 211
CALCA (Calcitonin gene-related peptide 1): listed by NicheNet v1; predicted
CALCB (Calcitonin gene-related peptide 2): listed by NicheNet v1; predicted
CGA (Glycoprotein hormones alpha chain): listed by NicheNet v1; predicted
CRH (Corticotropin-releasing hormone): listed by NicheNet v1; predicted
Carvedilol: listed by MetaLinksDB; metabolite binding; score 338
Chlorpromazine: listed by MetaLinksDB; metabolite binding; score 961; metabolite inhibition
Ciprofloxacin: listed by MetaLinksDB; metabolite binding; score 282
Clenbuterol: listed by MetaLinksDB; metabolite binding; score 276
Cyclohexylamine: listed by MetaLinksDB; metabolite binding; score 307
D-Mannose: listed by MetaLinksDB; metabolite binding; score 322
DA (made or released through TH+DDC+SLC18A1+SLC18A2): listed by NeuronChatDB; Neurotransmitter
Desipramine: listed by MetaLinksDB; metabolite binding; score 342
Dopamine (made or released through DDC+SLC18A1): listed by CellPhoneDB v5; Signaling by Serotonin/Dopamine; ligand-receptor
Dopamine (made or released through DDC+SLC18A2): listed by CellPhoneDB v5; Signaling by Serotonin/Dopamine; ligand-receptor
Dopamine (made or released through DDC+SLC6A3): listed by CellPhoneDB v5; Signaling by Serotonin/Dopamine; ligand-receptor
Epinephrine: listed by MetaLinksDB; metabolite activation
Epinine: listed by MetaLinksDB; metabolite binding; score 458
FSHB (Follitropin subunit beta): listed by NicheNet v1; predicted
GCG (Pro-glucagon): listed by NicheNet v1; predicted
GHRH (Somatoliberin): listed by NicheNet v1; predicted
GIP (Gastric inhibitory polypeptide): listed by NicheNet v1; predicted
Glycine: listed by MetaLinksDB; metabolite binding; score 344
Histamine: listed by MetaLinksDB; metabolite binding; score 935; metabolite activation
IAPP (Islet amyloid polypeptide): listed by NicheNet v1; predicted
INSL3 (Insulin-like 3): listed by NicheNet v1; predicted
L-Dopa: listed by MetaLinksDB; metabolite binding; score 856; metabolite activation
LHB (Lutropin subunit beta): listed by NicheNet v1; predicted
Maprotiline: listed by MetaLinksDB; metabolite binding; score 463
Norepinephrine: listed by MetaLinksDB; metabolite binding; score 940
Nortriptyline: listed by MetaLinksDB; metabolite binding; score 371
Oxymetazoline: listed by MetaLinksDB; metabolite binding; score 270
PA(16:0/16:0): listed by MetaLinksDB; metabolite binding; score 322
PE(16:0/16:0): listed by MetaLinksDB; metabolite binding; score 322
POMC (Pro-opiomelanocortin): listed by NicheNet v1; predicted
PTH (Parathyroid hormone): listed by NicheNet v1; predicted
PTHLH (Parathyroid hormone-related protein): listed by NicheNet v1; predicted
Palmitic acid: listed by MetaLinksDB; metabolite binding; score 467; metabolite activation
Polyoxyethylene 40 monostearate: listed by MetaLinksDB; metabolite binding; score 287
Prazosin: listed by MetaLinksDB; metabolite binding; score 366
Prostaglandin E1: listed by MetaLinksDB; metabolite binding; score 271
Prostaglandin E2: listed by MetaLinksDB; metabolite binding; score 928
RLN1 (Prorelaxin H1): listed by NicheNet v1; predicted
RLN2 (Prorelaxin H2): listed by NicheNet v1; predicted
RLN3 (Relaxin-3): listed by NicheNet v1; predicted
Retinal: listed by MetaLinksDB; metabolite binding; score 322
SCT (Secretin): listed by NicheNet v1; predicted
SerotoninDopamin (made or released through DDC): listed by CellPhoneDB v5; Signaling by Serotonin/Dopamine; ligand-receptor
TH (Tyrosine 3-monooxygenase): listed by HPMR (via LIANA)
TSHB (Thyrotropin subunit beta): listed by NicheNet v1; predicted
Tamsulosin: listed by MetaLinksDB; metabolite binding; score 325
Thioproperazine: listed by MetaLinksDB; metabolite binding; score 275
Thymidine: listed by MetaLinksDB; metabolite binding; score 205
Trazodone: listed by MetaLinksDB; metabolite binding; score 209
Trehalose: listed by MetaLinksDB; metabolite binding; score 322
VIP (VIP peptides): listed by NicheNet v1; predicted
Valsartan: listed by MetaLinksDB; metabolite binding; score 417; metabolite activation
beta-Ionone: listed by MetaLinksDB; metabolite binding; score 322